Possible Homo sapiens genes, matched automatically to the figure's text: IRF6, NAGA

Caption: Schematic representation of the metabolism of sialic acid among Bacteria. Summary of varied pathways of sialic acid utilization in Bacteria. The catabolic pathway of sialic acid involves several steps beginning with NanA. Highlighted in orange is the donor-scavenging synthesis of sialic acid. Highlighted in pink is the de novo pathway for the synthesis of sialic acid. For a more comprehensive review of sialic acid utilization see refs. 1 and 29. NanH, Neuraminidase; Neu5Ac, N-acetylneuraminic acid, sialic acid; T, sialic acid transporter; NanA, N-acetylneuraminic acid lyase; ManNAc, N-acetylmannosamine; NanK, N-acetylmannosamine kinase; ManNAc-6-P, N-acetylmannosamine-6-phosphate; NanE, N-acetylmannosamine-6-P epimerase; GlcNAc-6-P, N-acetylglucosamine-6-phosphate; NagA, N-acetylglucosamine-6-phosphate deacteylase; GlcN-6-P, Glucosamine-6-phosphate; NagB, Glucosamine-6-phosphate deaminase; Fru-6-P, Fructose-6-phosphate; NeuA, CMP-N-acetylneuraminic acid synthetase; CMP-NeuAc, CMP-N-acetylneuraminic acid; NeuB, N-acetylneuraminic acid synthase; LPS, lipopolysaccharide.
Paper: Insights into the evolution of sialic acid catabolism among bacteria. Salvador Almagro-Moreno, et al. BMC Evol Biol. 2009;9:118-118. PMC2693436, Figure 1
Pathway figure: Schematic representation of the metabolism of sialic acid among Bacteria
